Dichotomic Role of Macrophage Migration Inhibitory Factor in Neurodegeneration
The Dichotomic Role of Macrophage Migration Inhibitory Factor in Neurodegeneration. Maria Sofia Basile, et al. Int J Mol Sci. 2020 Apr;21(8):3023. PMC7216212, F3

MIF in HD. Preclinical studies on MIF in HD show that lymphocytes of HD patients express MIF against a single agent present in brain samples of HD patients []. It has also been observed that MIF down expression, through the inhibition pathway of HDAC3, reduces the activation of the astrocytic response [].

Automatic matches of the figure's words to Homo sapiens gene names (unchecked): HDAC3, MIF, GFAP
